# ITGB2
Organism: Homo sapiens

Complexes listed under this subunit:
ITGB2 x2 [PDB; PDB:1yuk, PDB:2p28]
Itgax-Itgb2-Icam4 complex: ITGB2, ITGAM, ITGAX, ICAM4 [Compleat; PMID 16985175]
AD/b2 integrin: ITGB2, ITGAD [CellChatDB, CellPhoneDB, ComplexPortal, ICELLNET, SIGNOR; PMID 16943205, 12297042, 14755292, 8777714, 19693543]
AL/b2 integrin: ITGB2 x3, ITGAL x3 [CellChatDB, CellPhoneDB, Cellinker, ComplexPortal, ICELLNET, PDB, SIGNOR; PMID 12297042, 10940895, 10741396, 10427988, 23418628, 11812992, 14755292, 35922511, 19693543; PDB:5e6s, PDB:5e6r, PDB:5e6u]
AX/b2 integrin: ITGB2 x4, ITGAX x4 [CellChatDB, CellPhoneDB, Cellinker, ComplexPortal, ICELLNET, PDB, SIGNOR; PMID 12297042, 16252253, 7621072, 4062888, 15850796, 14755292, 19693543; PDB:3k71, PDB:4nen, PDB:4neh, PDB:3k6s, PDB:3k72, PDB:5es4]
AM/b2 integrin: ITGB2, ITGAM [CellChatDB, CellPhoneDB, Cellinker, ComplexPortal, ICELLNET, PDB, SIGNOR; PMID 12297042, 15004192, 14530377, 8786317, 7621072, 16601240, 4062888, 16093349, 6943205, 35922511, 28676852, 18083624, 19693543, 22461623, 14755292; PDB:7p2d, PDB:7usm]